Reaction: aclacinomycin N (MNXM10559) = aclacinomycin S (MNXM10560)
Not balanced or not checked.
Compounds:
- aclacinomycin N (MNXM10559; chebi:77991), C42H55NO15, charge 0, SMILES CC[C@@]1(O)C[C@H](O[C@H]2C[C@H]([NH+](C)C)[C@H](O[C@H]3C[C@H](O)[C@H](O[C@H]4CC[C@H](O)[C@H](C)O4)[C@H](C)O3)[C@H](C)O2)C2=C(C=C3C(=O)C4=C(C(=O)C3=C2[O-])C(O)=CC=C4)[C@H]1C(=O)OC
- aclacinomycin S (MNXM10560; chebi:78303), C36H45NO13, charge 0, SMILES CC[C@@]1(O)C[C@H](O[C@H]2C[C@H]([NH+](C)C)[C@H](O[C@H]3C[C@H](O)[C@H](O)[C@H](C)O3)[C@H](C)O2)C2=C(C=C3C(=O)C4=C(C(=O)C3=C2[O-])C(O)=CC=C4)[C@H]1C(=O)OC

The same reaction in each source database:
- KEGG: Aclacinomycin S <=> Aclacinomycin N
- ModelSEED: Aclacinomycin S = Aclacinomycin N

Names: R09333

Source identifiers: KEGG R09333, ModelSEED rxn16174
MetaNetX MNXR112763
